Schematic representation of the in vivo metabolic changes in shrimp hemocytes at the viral genome replication stage (12 h) (A) and the late stage (24 h) (B) of the first WSSV replication cycle
White Spot Syndrome Virus Induces Metabolic Changes Resembling the Warburg Effect in Shrimp Hemocytes in the Early Stage of Infection  . I-Tung Chen, et al. J Virol. 2011 Dec;85(24):12919-12928. PMC3233138, F10

Schematic representation of the in vivo metabolic changes in shrimp hemocytes at the viral genome replication stage (12 h) (A) and the late stage (24 h) (B) of the first WSSV replication cycle. Measured concentrations or activities are shown in rounded boxes: red indicates an increase and green indicates a decrease relative to the respective PBS control. Yellow boxes showed no change. VDAC expression level data are from Wang et al., (), Wang et al., (), and our unpublished data. Hexokinase mRNA expression levels at 24 hpi are from unpublished microarray data. No HK data are presently available for 12 hpi. Increases in pathway use are indicated by the thicker solid arrows. Ψm represents membrane potential (no data are available for Ψm at 12 hpi). The shaded box at the top of the 12-h schematic encompasses concentration changes that are consistent with the Warburg effect. The shaded box at the bottom left of the 24-h schematic shows changes associated with MMP.
